The MipA-interacting Protein (MipA) Family (TC 1.B.93)
======================================================

Transporter Classification Database family. Class 1: Channels/Pores; subclass 1.B: β-Barrel Porins. 26 transport systems.

1.B.93.1.1  YiaT putative porin of 246 aas and 10 putative TM β-strands (Yang et al., 2011).
Example: YiaT of E. coli (P37681) [Proteobacteria]
Protein: yiaT (P37681) - Putative outer membrane protein YiaT - Escherichia coli (strain K12) - 1 TMS - Cell outer membrane / Peripheral membrane protein

1.B.93.1.2  MipA (YeaF) (Vollmer et al., 1999). This outer membrane protein of 248 aas and 10 TM β-strands is involved in antibiotic resistance (Li et al. 2015). It is also an MltA (outer membrane lytic transglycosylase (P0A935))-interacting protein (van Straaten et al. 2005; Vollmer et al. 1999).
Example: MipA of E. coli (P0A908) [Proteobacteria]
Protein: mipA (P0A908) - MltA-interacting protein - Escherichia coli (strain K12) - 1 TMS - Cell outer membrane

1.B.93.1.3  The putative outer membrane scaffolding protein for murein-synthesizing holoenzyme of 245 aas and 10 putative TM β-strands, MipA. Resembles several porins.
Example: MipA of Pseudoalteromonas haloplanktis [Proteobacteria]
Protein: Q3IJM7 - Putative scaffolding protein for murein-synthesizing holoenzyme, outer membrane protein - Pseudoalteromonas haloplanktis (strain TAC 125)

1.B.93.1.4  N-terminal DUF2141 domain/C-terminal MipA domain protein. The N-terminal domain may be an artifactual fusion of a full length DUF2141 domain with a full length putative C-terminal porin domain, but this seems less likely since the same fusion has been observed in another family member (TC# 1.B.93.2.8).
Example: DUF2141 homologue of Desulfurivibrio alkaliphilus (D6Z2E5) [Proteobacteria]
Protein: D6Z2E5 - Putative uncharacterized protein - Desulfurivibrio alkaliphilus (strain DSM 19089 / UNIQEM U267 / AHT2)

1.B.93.1.5  Outer membrane protein, OmpV
Example: OmpV of Vibrio parahaemolyticus [Proteobacteria]
Protein: L0HYQ6 - Outer membrane protein OmpV - Vibrio parahaemolyticus BB22OP

1.B.93.1.6  Uncharacterized protein of 282 aas and 10 predicted β-strands.
Example: UP of Geobacter lovleyi [Proteobacteria]
Protein: B3E680 - MltA-interacting MipA family protein - Geobacter lovleyi (strain ATCC BAA-1151 / DSM 17278 / SZ) - 1 TMS

1.B.93.1.7  MipA,OmpV family protein of 295 aas and one N-terminal TMS.
Example: MipA of Thalassotalea euphylliae
Protein: WP_115999213 - WP_115999213.1 MipA/OmpV family protein - Thalassotalea euphylliae - 1 TMS

1.B.93.1.8  MipA/OmpV family protein of 248 aas and 1 N-terminal TMS.
Example: MipA of Thiofilum flexile
Protein: WP_083915721 - WP_083915721.1 MipA/OmpV family protein - Thiofilum flexile - 1 TMS

1.B.93.1.9  MipA/OmpV family protein of 253 aas and 1 N-terminal TMS.
Example: MipA of unclassified Herbaspirillum
Protein: WP_141913179.1 - MULTISPECIES: MipA/OmpV family protein - unclassified Herbaspirillum

1.B.93.1.10  MipA/OmpV family protein of 276 aas and 1 N-terminal TM
Example: MipA of Cellvibrio mixtus
Protein: WP_094984337.1 - MipA/OmpV family protein - Cellvibrio mixtus - 1 TMS

1.B.93.1.11  MipA/OmpV family protein of 286 aa
Example: MipA of Fusobacterium nucleatum
Protein: WP_098995209.1 - MipA/OmpV family protein - Fusobacterium nucleatum - 1 TMS

1.B.93.1.12  MipA family protein of 429 aa
Example: MipA of Ferrimonas kyonanensis
Protein: WP_028112431.1 - MltA-interacting MipA family protein - Ferrimonas kyonanensis - 1 TMS

1.B.93.1.13  MipA/OmpV family protein of 275 aa
Example: MipA of Niveispirillum cyanobacteriorum
Protein: WP_102110742.1 - MipA/OmpV family protein - Niveispirillum cyanobacteriorum - 1 TMS

1.B.93.1.14  Uncharacterized protein of 295 aas [Candidatus Muproteobacteria
Example: UP of Candidatus Muproteobacteria bacterium [bacterium]
Protein: OGI49013.1 - hypothetical protein A3B81_07790 - Candidatus Muproteobacteria bacterium RIFCSPHIGHO2_02_FULL_65_16 - 1 TMS

1.B.93.2.1  Uncharacterized DUF2141 protein of 153 aas. This protein is homologous only to the N-terminal domain in 9.B.99.1.4, but no other members of subfamily 9.B.99.1. It is therefore not homologous to other members of subfamily 9.B.99.1. The N-terminal domain of 9.B.99.1.4 may be artifactual.
Example: UP of Calothrix sp. PCC 6303 [Cyanobacteria]
Protein: K9UY13 - Uncharacterized protein - Calothrix sp. PCC 6303

1.B.93.2.2  Uncharacterized DUF2141 protein of 157 aas. This protein is homologous to the N-terminal domain in 9.B.99.1.4, but not to other members of subfamily 9.B.99.1. The N-terminal domain of 9.B.99.1.4 may be a fusion of a DUF2141 domain with a putative C-terminal porin domain of the MipA type, distant from other proteins listed in subfamily 1.B.93.1.
Example: UP of Chlorobium tepidum [Chlorobi]
Protein: Q8KD37 - Putative uncharacterized protein - Chlorobium tepidum (strain ATCC 49652 / DSM 12025 / TLS)

1.B.93.2.3  DUF2141 domain-containing protein of 249 aas and 1 central TMS.
Example: DUF2141 protein of Brevundimonas sp.
Protein: RZJ21634.1 - DUF2141 domain-containing protein - Brevundimonas sp. - 1 TMS

1.B.93.2.4  Uncharacterized DUF2141 protein of 138 aas and one N-terminal TMS.
Example: UP of Psychroflexus sediminis
Protein: SDG69738.1 - Uncharacterized conserved protein, DUF2141 family - Psychroflexus sediminis

1.B.93.2.5  Uncharacterized conserved protein, DUF2141 family, 175 aas and 1 C-terminal TMS.
Example: UP of Cribrihabitans marinus
Protein: SEK07473.1 - Uncharacterized conserved protein, DUF2141 family - Cribrihabitans marinus - 1 TMS

1.B.93.2.6  DUF2141 domain-containing protein of 161 aas and 1 N-terminal TMS
Example: DUF2141 domain protein of Henriciella algicola
Protein: RIJ31786.1 - DUF2141 domain-containing protein - Henriciella algicola - 1 TMS

1.B.93.2.7  Uncharacterized protein (DUF2141 family) of 264 aa
Example: UP of Rhodothalassium salexigens
Protein: TCP37784.1 - uncharacterized protein (DUF2141 family) - Rhodothalassium salexigens DSM 2132

1.B.93.2.8  Uncharacterized fatty acid hydroxylase domain protein of 711 aas and 7 TMSs in a 6 + 1 TMS arrangement. This protein has three domains, first an integral membrane fatty acid hydroxylase domain, second, a DUF2141 domain, and third, a MipA domain with an N-terminal TMS. The protein with TC# 1.B.93.1.4 has the latter two domains fused together in the same order as for this protein.
Example: UP of Diploscapter pachys
Protein: PAV92508.1 - hypothetical protein WR25_21428 - Diploscapter pachys - 6 TMS

1.B.93.2.9  Uncharacteerized DUF2141 protein of 171 aas and 1 N-terminal TMS
Example: UP of Sphingopyxis indica
Protein: SNS66326.1 - Uncharacterized conserved protein, DUF2141 family - Sphingopyxis indica - 1 TMS

1.B.93.3.1  Uncharacterized protein conserved in bacteria (DUF2141) of 708 aas.
Example: Bacteria Bacteroidota UP of Prevotella denticola

1.B.93.3.2  DUF2141 domain-containing protein of 623 aas. Residues 513 - 583 in this protein align with residues 36 - 105 of TC# 1.B.93.2.2 with 31% identity. The latter protein has a 157 aa DUF2141 domain with an N-terminal TMS.
Example: Bacteria Bacteroidota DUF2141 protein of Odoribacter splanchnicus

1.B.93.3.3  Uncharacterized DUF2141 protein of 609 aas and one N-terminal TMS.
Example: Bacteria Bacteroidota UP of Elizabethkingia meningoseptica (Chryseobacterium meningosepticum)